microRNA: hsa-miR-4796-5p
Species: Mus musculus
Database: miRTarBase
Content: experimentally tested microRNA to target interactions; genes are those of the organism named

Weak evidence from HITS-CLIP聽, PMID 24038734 (1):
- Cacul1 (CDK2 associated, cullin domain 1)
